# CYP2C8 (Cytochrome P450 2C8, P10632, 1), Homo sapiens

Lipid metabolism enzyme curated in SwissLipids (SLP:000001616). Curated reactions: 2.

- (5Z,8Z,11Z,14Z)-eicosatetraenoate + O2 + reduced-[NADPH--hemoprotein reductase] => oxidized-[NADPH--hemoprotein reductase] + (11R,12S)-epoxy-(5Z,8Z,14Z)-eicosatrienoate + H2O + H+ [RHEA:49881]
- O2 + reduced-[NADPH--hemoprotein reductase] + (5Z,8Z,11Z,14Z)-eicosatetraenoate => (14R,15S)-epoxy-(5Z,8Z,11Z)-eicosatrienoate + oxidized-[NADPH--hemoprotein reductase] + H2O + H+ [RHEA:49861]